AG-012986
Mus musculus, Comparative Toxicogenomics Database, MeSH C512484

Effects on cell and tissue processes:
- AG-012986 results in increased cell death, in Blood, Lymphocytes (PMID 17211896)
